A KEGG ortholog group

Functional classification
  KEGG Orthology (KO) > Brite Hierarchies > Protein families: signaling and cellular processes > Transporters
  Transporters > Other transporters > Pores ion channels

The ortholog described above: LPS-assembly protein
KEGG ortholog K04744
Symbol: lptD, imp, ostA

Genes in model organisms
  Escherichia coli K-12 MG1655: lptD
  Pseudomonas aeruginosa PAO1: ostA

Cross-references
  COG: COG1452
  TC: 1.B.42.1

References
  Sperandeo P et al. Functional analysis of the protein machinery required for transport of lipopolysaccharide to the outer membrane of Escherichia coli. J Bacteriol 190:4460-9 (2008) PMID:18424520
  Sperandeo P et al. The lipopolysaccharide transport system of Gram-negative bacteria. Biochim Biophys Acta 1791:594-602 (2009) PMID:19416651
